alpha-D-mannosyl-beta-D-mannosyldiacetylchitobiosyldiphosphodolichol (Homo sapiens): relations recorded in Recon X
These relations were computed from reaction records, so a cited paper may support only one of the underlying steps.

alpha-D-mannosyl-beta-D-mannosyldiacetylchitobiosyldiphosphodolichol is produced from GDP-alpha-D-mannose(2-); beta-D-mannosyldiacetylchitobiosyldiphosphodolichol.
alpha-D-mannosyl-beta-D-mannosyldiacetylchitobiosyldiphosphodolichol is used to produce (alpha-D-mannosyl)2-beta-D-mannosyl-diacetylchitobiosyldiphosphodolichol.
alpha-D-mannosyl-beta-D-mannosyldiacetylchitobiosyldiphosphodolichol reacts with GDP-alpha-D-mannose(2-).